SRT1720
Type: chemical
Organism: Homo sapiens
Identifier: CID:25232708

Targets:
SRT1720 (chemical) up-regulates the activity of SIRT1 by chemical activation. PMID 18046409